Bdkrb2-Tbxa2r complex
Organism: Rattus norvegicus
Source: CORUM 5.0

Subunits:
Bdkrb2
Tbxa2r